Organism: Pseudomonas aeruginosa PAO1
Location: Periplasmic
General function: antibiotic biosynthetic process
Specific function: hydrolase activity, acting on carbon-nitrogen (but not peptide) bonds, in linear amides, hydrolase activity

Reactions
Acyl-homoserine-lactones + Water => L-homoserine lactone + Carboxylates

Gene Ontology
Function: hydrolase activity, acting on carbon-nitrogen (but not peptide) bonds, in linear amides; hydrolase activity
Process: antibiotic biosynthetic process

Protein: QuiP acyl-homoserine lactone acylase, QuiP; QuiP (changed from probable penicillin amidase) (quiP, PA1032); also called pac